Tcirg1 (MGI:MGI:1350931)
Organism: Mus musculus
Type: Gene Ontology causal activity model

Annotated activities:
- Tcirg1 acts causally upstream of or within response to silver ion [mutant phenotype: PMID 15294947]
- Tcirg1 acts causally upstream of or within tooth eruption [mutant phenotype: PMID 22245629]
- Tcirg1 acts causally upstream of or within T-helper 1 cell activation [mutant phenotype: PMID 15284856]
- Tcirg1 acts causally upstream of or within immunoglobulin production [mutant phenotype: PMID 15294947]
- Tcirg1 acts causally upstream of or within odontogenesis [mutant phenotype: PMID 22245629]
- Tcirg1 acts causally upstream of or within regulation of osteoblast differentiation [mutant phenotype: PMID 22351931]
- Tcirg1 acts causally upstream of or within enamel mineralization [mutant phenotype: PMID 23174213]
- Tcirg1 acts causally upstream of or within optic nerve development [mutant phenotype: PMID 20711468]
- Tcirg1 acts causally upstream of or within retina development in camera-type eye [mutant phenotype: PMID 20711468]
- Tcirg1 acts causally upstream of or within regulation of gene expression [mutant phenotype: PMID 21305608]
- Tcirg1 acts causally upstream of or within dentin mineralization [mutant phenotype: PMID 23174213]
- Tcirg1 acts causally upstream of or within inflammatory response [mutant phenotype: PMID 23166162]
- Tcirg1 acts causally upstream of or within apoptotic process [mutant phenotype: PMID 21305608]
- Tcirg1 acts causally upstream of or within cellular response to cytokine stimulus [mutant phenotype: PMID 15294947]
- Tcirg1 acts causally upstream of or within immunoglobulin mediated immune response [mutant phenotype: PMID 16542376]
- Tcirg1 acts causally upstream of or within memory T cell activation [mutant phenotype: PMID 16542376]
- Tcirg1 acts causally upstream of or within intracellular calcium ion homeostasis [mutant phenotype: PMID 19448635]
- Tcirg1 acts causally upstream of or within phagosome acidification [mutant phenotype: PMID 19549681]
- Tcirg1 acts causally upstream of or within type II interferon production [mutant phenotype: PMID 15284856]
- Tcirg1 acts causally upstream of or within pH reduction [mutant phenotype: PMID 19448635]
- Tcirg1 acts causally upstream of or within regulation of proton transport [mutant phenotype: PMID 21305608]
- Tcirg1 acts causally upstream of or within myeloid cell differentiation [mutant phenotype: PMID 15284856]
- Tcirg1 acts causally upstream of or within T cell differentiation [mutant phenotype: PMID 15294947]
- Tcirg1 acts causally upstream of or within homeostasis of number of cells [mutant phenotype: PMID 22351931]
- Tcirg1 acts causally upstream of or within hematopoietic stem cell homeostasis [mutant phenotype: PMID 22351931]
- Tcirg1 acts causally upstream of or within ossification [mutant phenotype: PMID 22087326]
- Tcirg1 acts causally upstream of or within T cell homeostasis [mutant phenotype: PMID 23166162]
- Tcirg1 acts causally upstream of or within osteoclast proliferation [mutant phenotype: PMID 22087326]
- Tcirg1 acts causally upstream of or within B cell differentiation [mutant phenotype: PMID 15284856]
- Tcirg1 acts causally upstream of or within macroautophagy [mutant phenotype: PMID 23704209]
- Tcirg1 acts causally upstream of or within bone resorption [mutant phenotype: PMID 21305608]
- Tcirg1 acts causally upstream of or within protein catabolic process in the vacuole (input Rhoa) [mutant phenotype: PMID 23704209]
- Tcirg1 acts causally upstream of or within osteoclast differentiation [mutant phenotype: PMID 18768394]
- Tcirg1 acts causally upstream of or within regulation of insulin secretion [mutant phenotype: PMID 17046993]
Other statements:
- Tcirg1 (located in late endosome) [direct assay: PMID 12672822]
- Tcirg1 (located in lysosome) [direct assay: PMID 19549681]
- Tcirg1 (located in mitochondrion) [high throughput direct assay: PMID 18614015]
- Tcirg1 (located in nucleus) [direct assay: PMID 22245629]
- Tcirg1 (located in phagocytic vesicle membrane) [direct assay: PMID 19549681]
- Tcirg1 (located in phagocytic vesicle) [direct assay: PMID 19549681]
- Tcirg1 (located in plasma membrane) [direct assay: PMID 10722719]
- Tcirg1 (located in secretory granule membrane) [direct assay: PMID 17046993]